abnormal, placental vasculature morphology leads to increase, placental insufficiency
Key event relationship 2408, AOP-Wiki
Upstream event: abnormal, placental vasculature morphology
Downstream event: increase, placental insufficiency

Part of:
- AhR activation leading to preeclampsia (AOP 151)